Pathway figure: Oxylipin biosynthesis pathway and signal transduction in Arabidopsis thaliana
Paper: Oxylipin Signaling: A Distinct Role for the Jasmonic Acid Precursor cis-(+)-12-Oxo-Phytodienoic Acid (cis-OPDA). Anuja Dave, et al. Front Plant Sci. 2012;3:42. PMC3355751, Figure 1
Text mining of the figure suggests these Homo sapiens genes: LOX, AADAT, COL1A2, DAD1, ZNF346, TF, TTR, COL1A1

Caption: Oxylipin biosynthesis pathway and signal transduction in Arabidopsis thaliana. JA biosynthesis initiates in the plastid with release of octadecatrienoic acid or hexadecatrienoic acid from membrane lipids by lipases such as DAD1 and DGL. cis-OPDA and dn-OPDA are formed following sequential steps catalyzed by 13-LOX, 13-AOS, and AOC. cis-OPDA is transported to the peroxisome via the CTS transporter, where after reduction by OPR3, OPC-8:0 is formed. This is activated to its CoA ester by OPCL1, which then undergoes three rounds of β-oxidation catalyzed by ACX, KAT, and MFP to give (+)-7-iso-JA. JAR1 catalyzes formation of the amino acid conjugate JA-Ile from JA in the cytosol, which is the active form of the hormone involved in JA signaling. JAZ proteins repress expression of JA-responsive genes. In response to JA-Ile, the JAZ proteins are targeted by SCFCOI1 for degradation, thus leading to JA-dependent gene expression and ultimately the regulation of various physiological processes. The model proposes formation of the COI1-JAZ complex in the nucleus. cis-OPDA’s regulation of gene expression can be COI1-dependent or COI1 independent, although cis-OPDA has not been shown to promote binding of COI1 and JAZ. Enzyme names are shown in red. Dashed arrows indicate route to JA biosynthesis via dn-OPDA, where these steps are yet to be proven experimentally. DAD1, DEFECTIVE IN ANTHER DEHISCENCE1; DGL, DONGLE; 13-LOX, 13-lipoxygenase; 13-AOS, 13-allene oxide synthase; AOC, allene oxide cyclase; OPR3, 12-oxophytodienoate reductase3; OPCL1, OPC-8:CoA ligase1; CTS, COMATOSE; ACX, acyl CoA oxidase; KAT, 3-l-ketoacyl-CoA-thiolase; MFP, multifunctional protein; JA, jasmonic acid; cis-OPDA, cis-(+)-12-oxo-phytodienoic acid; dn-OPDA, dinor-oxo-phytodienoic acid; JA-Ile, jasmonoyl-L-isoleucine; COI1, CORONATINE-INSENSITIVE1; JAZ, jasmonate ZIM domain.
